Equation: a 2-oxocarboxylate + H(+) = an aldehyde + CO2
Left side:
- a 2-oxocarboxylate [2-oxo monocarboxylic acid anion]: CHEBI:35179; formula C2O3R, charge -1; SMILES [1*]C(=O)C(=O)[O-]
- H(+) [hydron]: CHEBI:15378; formula H, charge 1; SMILES [H+]
Right side:
- an aldehyde [aldehyde]: CHEBI:17478; formula CHOR, charge 0; SMILES *C=O
- CO2 [carbon dioxide]: CHEBI:16526; formula CO2, charge 0; SMILES O=C=O
Reaction SMILES (left to right): [1*]C(=O)C(=O)[O-].[H+]>>*C([H])=O.O=C=O
Status: approved, chemically balanced.
General form of 12 reaction(s):
- 2 glyoxylate + H(+) = 2-hydroxy-3-oxopropanoate + CO2 (RHEA:10136)
- 3-phenylpyruvate + H(+) = 2-phenylacetaldehyde + CO2 (RHEA:14185)
- indole-3-pyruvate + H(+) = indole-3-acetaldehyde + CO2 (RHEA:18017)
- 3-(4-hydroxyphenyl)pyruvate + H(+) = (4-hydroxyphenyl)acetaldehyde + CO2 (RHEA:18697)
- 3-sulfopyruvate + H(+) = sulfoacetaldehyde + CO2 (RHEA:20948)
- (S)-3-methyl-2-oxopentanoate + H(+) = 2-methylbutanal + CO2 (RHEA:21108)
- phenylglyoxylate + H(+) = benzaldehyde + CO2 (RHEA:23368)
- pyruvate + H(+) = acetaldehyde + CO2 (RHEA:45484)
- 2-oxopentanoate + H(+) = butanal + CO2 (RHEA:50312)
- 3-methyl-2-oxobutanoate + H(+) = 2-methylpropanal + CO2 (RHEA:54356)
- 4-methyl-2-oxopentanoate + H(+) = 3-methylbutanal + CO2 (RHEA:54360)
- 2-oxobutanoate + H(+) = propanal + CO2 (RHEA:55072)

Enzymes curated in Swiss-Prot (33 proteins, 19 organisms):
- Candida glabrata (strain ATCC 2001 / BCRC 20586 / JCM 3761 / NBRC 0622 / NRRL Y-65 / CBS 138) (Yeast) (Nakaseomyces glabratus): PDC1 (Q6FJA3; experimental; PMID:15625313)
- Arabidopsis thaliana (Mouse-ear cress): PDC1 (O82647); PDC2 (Q9FFT4); PDC3 (Q9M039); PDC4 (Q9M040)
- Aspergillus fumigatus (strain ATCC MYA-4609 / CBS 101355 / FGSC A1100 / Af293) (Neosartorya fumigata): pdcA (Q4WXX9)
- Aspergillus nidulans (strain FGSC A4 / ATCC 38163 / CBS 112.46 / NRRL 194 / M139) (Emericella nidulans): pdcA (P87208)
- Aspergillus oryzae (strain ATCC 42149 / RIB 40) (Yellow koji mold): pdcA (Q2UKV4)
- Aspergillus parasiticus: pdcA (P51844)
- Aspergillus terreus (strain NIH 2624 / FGSC A1156): pdcA (Q0CNV1)
- Candida albicans (strain SC5314 / ATCC MYA-2876) (Yeast): PDC11 (P83779)
- Hanseniaspora uvarum (Yeast) (Kloeckera apiculata): PDC (P34734)
- Kluyveromyces lactis (strain ATCC 8585 / CBS 2359 / DSM 70799 / NBRC 1267 / NRRL Y-1140 / WM37) (Yeast) (Candida sphaerica): PDC1 (Q12629)
- Kluyveromyces marxianus (Yeast) (Candida kefyr): PDC1 (P33149)
- Neurospora crassa (strain ATCC 24698 / 74-OR23-1A / CBS 708.71 / DSM 1257 / FGSC 987): cfp (P33287)
- Nicotiana tabacum (Common tobacco): PDC1 (P51845); PDC2 (P51846)
- Oryza sativa subsp. indica (Rice): PDC2 (A2XFI3); PDC1 (A2Y5L9); PDC3 (A2YQ76)
- Oryza sativa subsp. japonica (Rice): PDC3 (Q0D3D2); PDC1 (Q0DHF6); PDC2 (Q10MW3)
- Pisum sativum (Garden pea) (Lathyrus oleraceus): PDC1 (P51850); PDC2 (P51851)
- Schizosaccharomyces pombe (strain 972 / ATCC 24843) (Fission yeast): SPAC3G9.11c (O42873); SPAC13A11.06 (Q09737); pdc101 (Q92345); SPAC186.09 (Q9P7P6)
- Zea mays (Maize): PDC1 (P28516); PDC2 (Q05326); PDC3 (Q05327)
- Zymomonas mobilis subsp. mobilis (strain ATCC 31821 / ZM4 / CP4): pdc (P06672)

Literature: PMID:4687392, PMID:10924138

Enzyme classification: EC 4.1.1.1, pyruvate decarboxylase
Gene Ontology function: GO:0004737 pyruvate decarboxylase activity
Cross-references: MetaCyc PYRUVATE-DECARBOXYLASE-RXN; KEGG R00636
Rhea entry RHEA:11628.
